Alpha-ribazole biosynthesis in Brucella abortus (strain 2308)

Class: Nucleoside biosynthesis

Sub-pathway: alpha-ribazole from 5,6-dimethylbenzimidazole
Step 1 of 2: Nicotinate-nucleotide--dimethylbenzimidazole phosphoribosyltransferase, gene cobT (BAB1_0886), UniProt Q2YNK7, EC 2.4.2.21
  5,6-dimethylbenzimidazole + nicotinate beta-D-ribonucleotide = alpha-ribazole 5'-phosphate + nicotinate + H(+) [RHEA:11196]
  Evidence for the pathway: by sequence model
